EC 1.14.99.54: lytic cellulose monooxygenase (C1-hydroxylating) (BRENDA) (part 3 of 3)
Reaction: [(1->4)-beta-D-glucosyl]n+m + reduced acceptor + O2 = [(1->4)-beta-D-glucosyl]m-1-(1->4)-D-glucono-1,5-lactone + [(1->4)-beta-D-glucosyl]n + acceptor + H2O

Protein in Aspergillus terreus: studied in [Pierce 2017b]
Substrates and products in Aspergillus terreus: avicel + ascorbic acid + O2 -> ? + dehydroascorbic acid + H2O [Pierce 2017b]; NaOH pretreated soy spent flakes + ascorbic acid + O2 -> ? + dehydroascorbic acid + H2O [Pierce 2017b]; phosphoric acid swollen cellulose + ascorbic acid + O2 -> ? + dehydroascorbic acid + H2O [Pierce 2017b]
Cloning in Aspergillus terreus: expression in Trichoderma reesei [Pierce 2017b]
Application in Aspergillus terreus: degradation (in combination with endoglucanase and beta-glucosidase, Pte6 shows the ability to release more than 36% of the pretreated soy spent flake glucose) [Pierce 2017b]
Names used in Aspergillus terreus: Pte6 [Pierce 2017b]

Protein in Aspergillus oryzae: AA13 (Q2U8Y3) [Frandsen 2017a]
Substrates and products in Aspergillus oryzae: enzyme is a family AA13 protein acting on alpha-linked glycosidic bonds [Frandsen 2017a]
Metals and ions in Aspergillus oryzae: Cu2+ [Frandsen 2017a]
Crystal structure in Aspergillus oryzae: crystals obtained in the presence of high zinc-ion concentrations are used. A structure with an ordered zinc-bound active site at 1.65 A resolution, and three structures from crystals soaked with maltooligosaccharides in solutions devoid of zinc ions are solved at resolutions of up to 1.10 A [Frandsen 2017a]
Names used in Aspergillus oryzae: AA13 (CAZY auxilliary activity family 13) [Frandsen 2017a]; AO090701000246 [Frandsen 2017a]

Protein in Gloeophyllum trabeum: studied in [Sanhueza 2018]
Substrates and products in Gloeophyllum trabeum: filter paper + ascorbic acid + O2 -> ? + dehydroascorbic acid + H2O [Sanhueza 2018]
Post-translational modification in Gloeophyllum trabeum: glycoprotein (protein expressed in Pichia pastoris displays a molecular mass of 50 kDa, and 27 kDa after deglycosylation using PNGase F) [Sanhueza 2018]
Subunits in Gloeophyllum trabeum: x * 50000, recombinant protein, x * 27000, deglycosylated recombinant protein, SDS-PAGE [Sanhueza 2018]
Cloning in Gloeophyllum trabeum: expression in Pichia pastoris [Sanhueza 2018]
Application in Gloeophyllum trabeum: degradation (In the presence of an electron source, LPMO increases the activity of a commercial cellulase on filter paper, and the xylanase activity of xylanase Xyn10A on beechwood xylan. Mixtures of 60% Celluclast 1.5 L, 20% Xyn10A and 20% LPMO increase the total reducing sugar production from pretreated wheat straw by 54%, while the conversions of glucan to glucose and xylan to xylose are increased by 40 and 57%, respectively) [Sanhueza 2018]

Protein in Fusarium graminearum ATCC MYA-4620: LPMO9A (I1REU9) [Nekiunaite 2016]
Substrates and products in Fusarium graminearum ATCC MYA-4620: enzyme catalyzes mixed C1/C4 oxidative cleavage of cellulose, reactions of EC 1.14.99.54 and EC1.14.99.56, and xyloglucan, reaction of lytic xyloglucan monooxygenase, but is inactive toward other (1,4)-linked beta-glucans or chitin and cellooligosaccharides with a degree of polymerization DP 3-6. It shows broad specificity on xyloglucan, cleaving any glycosidic bond in the beta-glucan main chain, regardless of xylosyl substitutions. When incubated with a mixture of xyloglucan and cellulose, LPMO9A efficiently attacks the xyloglucan, whereas cellulose conversion is inhibited. no substrates: xyloglucan-heptamer, birchwood xylan, wheat arabinoxylan, konjac glucomannan, ivory nut mannan, beta-glucan from barley, lichenan from Icelandic moss, starch, and spruce galactoglucomannan [Nekiunaite 2016]; phosphoric acid swollen cellulose + ascorbic acid + O2 -> ? + dehydroascorbic acid + H2O [Nekiunaite 2016]; reduced xyloglucan oligosaccharide + ascorbic acid + O2 -> xyloglucan oligosaccharides + dehydroascorbic acid + H2O (pure xyloglucan oligosaccharide with DP14) [Nekiunaite 2016]; tamarind xyloglucan + ascorbic acid + O2 -> ? + dehydroascorbic acid + H2O [Nekiunaite 2016]

Protein in Podospora anserina DSM 980: LPMO9B (B2AVF1), LPMO9A (B2B629) [Bey 2013]
Substrates and products in Podospora anserina DSM 980: amorphous cellulose + 2 AH2 + 2 O2 -> cellooligosaccharide-C6-aldehyde-C1-lactone + 2 A + 2 H2O (product: the initially formed lactone at the reducing end of the produced cellooligosaccharides is hydrolyzed spontanously to the aldonic acid. The chain lengths of the cellooligosaccharides ranges from 2 to 5) [Bey 2013]; amorphous cellulose + AH2 + O2 -> cellooligosaccharide-C1-lactone + A + H2O (product: the initially formed lactone at the reducing end of the produced cellooligosaccharides is hydrolyzed spontanously to the aldonic acid. The chain lengths of the cellooligosaccahdides ranges from 2 to 5) [Bey 2013]; amorphous cellulose + AH2 + O2 -> cellooligosaccharide-C1-lactone + A + H2O (product: the initially formed lactone at the reducing end of the produced cellooligosaccharides is hydrolyzed spontanously to the aldonic acid. The chain lengths of the cellooligosaccharides ranges from 2 to 5) [Bey 2013]

Protein in Neurospora crassa ATCC 24698: gh61-4 (Q1K8B6), gh61-5 (Q7RWN7), NCU07898 (Q7SA19) (gh61-4 (Q1K8B6): isoform endoglucanase II; gh61-5 (Q7RWN7): isoform endoglucanase II; NCU07898 (Q7SA19): isoform endoglucanase IV) [Phillips 2011]
Substrates and products in Neurospora crassa ATCC 24698: mechanism may follow one electron reduction of PMO-Cu(II) to PMO-Cu(I) by the cellobiose dehydrogenase heme domain followed by oxygen binding and internal electron transfer to form a copper superoxo intermediate. Hydrogen atom abstraction by the copper superoxo at the 4-position of an internal carbohydrate then takes place, generating a copper hydroperoxo intermediate and a substrate radical. The second electron from cellobiose dehydrogenase then facilitates O-O bond cleavage releasing water and generating a copper oxo radical that couples with the substrate radical, thereby hydroxylating the polysaccharide. The additional oxygen atom destabilizes the glycosidic bond leading to elimination of the adjacent glucan and formation of a sugar lactone or ketoaldose [Phillips 2011]; mechanism may follow one electron reduction of PMO-Cu(II) to PMO-Cu(I) by the cellobiose dehydrogenase heme domain followed by oxygen binding and internal electron transfer to form a copper superoxo intermediate. Hydrogen atom abstraction by the copper superoxo at the 1-position of an internal carbohydrate then takes place, generating a copper hydroperoxo intermediate and a substrate radical. The second electron from cellobiose dehydrogenase then facilitates O-O bond cleavage releasing water and generating a copper oxo radical that couples with the substrate radical, thereby hydroxylating the polysaccharide. The additional oxygen atom destabilizes the glycosidic bond leading to elimination of the adjacent glucan and formation of a sugar lactone or ketoaldose [Phillips 2011]; phosphoric acid swollen cellulose + AH2 + O2 -> ? + dehydroascorbate + H2O (product: in presence of cellobiose dehydrogenase, products include doubly oxidized cellodextrin) [Phillips 2011]

Protein in Serratia marcescens: gbpA (O83009) [Book 2014]
Crystal structure in Serratia marcescens: comparative analysis of sequences, solved structures, and homology models from AA9 and AA10 LPMO families.The two LPMO families are highly conserved, structurally they have minimal sequence similarity outside the active site residues [Book 2014]
Names used in Serratia marcescens: CBP21 [Book 2014]; PMO-3 [Book 2014]

Protein in Trichoderma reesei QM6a: studied in [Book 2014]; cel7a (G0RVK1) [Vermaas 2015]; LPMO9A (G0R6T8) [Hansson 2017]
Substrates and products in Trichoderma reesei QM6a: phosphoric acid swollen cellulose + ascorbic acid + O2 -> ? + dehydroascorbic acid + H2O [Hansson 2017]

Protein in Cellvibrio japonicus: studied in [Courtade 2017b]
Cloning in Cellvibrio japonicus: expression in Escherichia coli [Courtade 2017b]
Application in Cellvibrio japonicus: synthesis (construction of a cassette vector containing the XylS/Pm system that can easily be used for exchanging LPMO coding genes with or without signal sequences. The cassette reliably produces mature (translocated) LPMOs under controlled conditions. The signal sequence of LPMO10A from Serratia marcescens gives highest levels of recombinant protein production and translocation) [Courtade 2017b]
Names used in Cellvibrio japonicus: LPMO10A [Courtade 2017b]

Protein in Thermothelomyces thermophilus C1: LPMO9A (A0A0H4K9X4) (Thielavia heterothallica) [Frommhagen 2015a]
Natural substrates and products in Thermothelomyces thermophilus C1: The enzyme also oxidizes wheat arabinoxylan, birchwood glucuronoxylan and oat spelt xylan if assayed in the presence of amorphous cellulose. The enzyme uses cellulose to bind while oxidizing neighboring xylan chains. No activity is observed with wheat arabinoxylan, birchwood glucuronoxylan and oat spelt xylan alone [Frommhagen 2015a]; [(1->4)-beta-D-glucosyl]n+m + AH2 + O2 -> [(1->4)-beta-D-glucosyl]m-1-(1->4)-D-glucono-1,5-lactone + [(1->4)-beta-D-glucosyl]n + A + H2O [Frommhagen 2015a]

Protein in Vibrio cholerae O1: gbpA (Q9KLD5) [Book 2014]
Crystal structure in Vibrio cholerae O1: comparative analysis of sequences, solved structures, and homology models from AA9 and AA10 LPMO families.The two LPMO families are highly conserved, structurally they have minimal sequence similarity outside the active site residues [Book 2014]
Names used in Vibrio cholerae O1: GbpA [Book 2014]

Protein in Thermobifida fusca E7: Tfu_1268 (Q47QG3) [Rodrigues 2017]
Substrates and products in Thermobifida fusca E7: avicel PH 101 + ascorbic acid + O2 -> ? + dehydroascorbic acid + H2O [Rodrigues 2017]; phosphoric acid swollen cellulose + ascorbic acid + O2 -> ? + dehydroascorbic acid + H2O [Rodrigues 2017]

Protein in Bacillus licheniformis: studied in [Courtade 2017b]
Application in Bacillus licheniformis: synthesis (construction of a cassette vector containing the XylS/Pm system that can easily be used for exchanging LPMO coding genes with or without signal sequences. The cassette reliably produces mature (translocated) LPMOs under controlled conditions. The signal sequence of LPMO10A from Serratia marcescens gives highest levels of recombinant protein production and translocation) [Courtade 2017b]
Names used in Bacillus licheniformis: LPMO10A [Courtade 2017b]

Protein in Micromonospora aurantiaca DSM 43813: D9SZQ3 [Forsberg 2018]
Substrates and products in Micromonospora aurantiaca DSM 43813: chitin + ascorbic acid + O2 -> ? + dehydroascorbate + H2O [Forsberg 2018]; phosphoric acid swollen cellulase + ascorbic acid + O2 -> ? + dehydroascorbate + H2O [Forsberg 2018]

Protein in Aspergillus oryzae ATCC 42149: AA13 (Q2U8Y3) [Frandsen 2017a]
Substrates and products in Aspergillus oryzae ATCC 42149: enzyme is a family AA13 protein acting on alpha-linked glycosidic bonds [Frandsen 2017a]

Protein in Gloeophyllum trabeum 925-B: studied in [Sanhueza 2018]
Substrates and products in Gloeophyllum trabeum 925-B: filter paper + ascorbic acid + O2 -> ? + dehydroascorbic acid + H2O [Sanhueza 2018]

Protein in Vibrio cholerae O1 ATCC 39315: gbpA (Q9KLD5) [Book 2014]

References:
[Bey 2013] Bey, M.; Zhou, S.; Poidevin, L.; Henrissat, B.; Coutinho, P.M.; Berrin, J.G.; Sigoillot, J.C. Cello-oligosaccharide oxidation reveals differences between two lytic polysaccharide monooxygenases (family GH61) from Podospora anserina (2013), Appl. Environ. Microbiol., 79, 488-496.
[Frommhagen 2015a] Frommhagen, M; Sforza, S.; Westphal, A.H.; Visser, J.; Hinz, S.W.; Koetsier, M.J.; van Berkel, W.J.; Gruppen, H.; Kabel, M.A. Discovery of the combined oxidative cleavage of plant xylan and cellulose by a new fungal polysaccharide monooxygenase (2015), Biotechnol. Biofuels, 17, 101.
[Phillips 2011] Phillips, C.; Beeson, W.; Cate, J.; Marletta, M. Cellobiose dehydrogenase and a copper-dependent polysaccharide monooxygenase potentiate cellulose degradation by Neurospora crassa (2011), ACS Chem. Biol., 6, 1399-1406.
[Frandsen 2017a] Frandsen, K.; Poulsen, J.; Tovborg, M.; Johansen, K.; Lo Leggio, L. Learning from oligosaccharide soaks of crystals of an AA13 lytic polysaccharide monooxygenase: Crystal packing, ligand binding and active-site disorder (2017), Acta Crystallogr. Sect. D, 73, 64-76.
[Book 2014] Book, A.; Yennamalli, R.; Takasuka, T.; Currie, C.; Phillips, G.; Fox, B. Evolution of substrate specificity in bacterial AA10 lytic polysaccharide monooxygenases (2014), Biotechnol. Biofuels, 7, 109.
[Vermaas 2015] Vermaas, J.V.; Crowley, M.F.; Beckham, G.T.; Payne, C.M. Effects of lytic polysaccharide monooxygenase oxidation on cellulose structure and binding of oxidized cellulose oligomers to cellulases (2015), J. Phys. Chem. B, 119, 6129-6143.
[Rodrigues 2017] Rodrigues, K.; Macedo, J.; Teixeira, T.; Barros, J.; Araujo, A.; Santos, F.; Quirino, B.; Brasil, B.; Salum, T.; Abdelnur, P.; Favaro, L. Recombinant expression of Thermobifida fusca E7 LPMO in Pichia pastoris and Escherichia coli and their functional characterization (2017), Carbohydr. Res., 448, 175-181 .
[Courtade 2017b] Courtade, G.; Le, S.; Satrom, G.; Brautaset, T.; Aachmann, F. A novel expression system for lytic polysaccharide monooxygenases (2017), Carbohydr. Res., 448, 212-219 .
[Pierce 2017b] Pierce, B.; Agger, J.; Zhang, Z.; Wichmann, J.; Meyer, A. A comparative study on the activity of fungal lytic polysaccharide monooxygenases for the depolymerization of cellulose in soybean spent flakes (2017), Carbohydr. Res., 449, 85-94 .
[Sanhueza 2018] Sanhueza, C.; Carvajal, G.; Soto-Aguilar, J.; Lienqueo, M.; Salazar, O. The effect of a lytic polysaccharide monooxygenase and a xylanase from Gloeophyllum trabeum on the enzymatic hydrolysis of lignocellulosic residues using a commercial cellulase (2018), Enzyme Microb. Technol., 113, 75-82 .
[Nekiunaite 2016] Nekiunaite, L.; Petrovic, D.M.; Westereng, B.; Vaaje-Kolstad, G.; Hachem, M.A.; Varnai, A.; Eijsink, V.G. FgLPMO9A from Fusarium graminearum cleaves xyloglucan independently of the backbone substitution pattern (2016), FEBS Lett., 590, 3346-3356 .
[Hansson 2017] Hansson, H.; Karkehabadi, S.; Mikkelsen, N.; Douglas, N.; Kim, S.; Lam, A.; Kaper, T.; Kelemen, B.; Meier, K.; Jones, S.; Solomon, E.; Sandgren, M. High-resolution structure of a lytic polysaccharide monooxygenase from Hypocrea jecorina reveals a predicted linker as an integral part of the catalytic domain (2017), J. Biol. Chem., 292, 19099-19109 .
[Forsberg 2018] Forsberg, Z.; Bissaro, B.; Gullesen, J.; Dalhus, B.; Vaaje-Kolstad, G.; Eijsink, V.G.H. Structural determinants of bacterial lytic polysaccharide monooxygenase functionality (2018), J. Biol. Chem., 293, 1397-1412 .